Pathway: glycerophospholipid metabolism
Organism: Mycobacterium bovis (strain ATCC BAA-935 / AF2122/97)

Class: Membrane lipid metabolism

Member: Glycerol-3-phosphate dehydrogenase [NAD(P)+] 1, gene gpsA1 (BQ2027_MB0579C), UniProt P64189, EC 1.1.1.94
  dihydroxyacetone phosphate + NADH + H(+) => sn-glycerol 3-phosphate + NAD(+) [RHEA:11092]
  dihydroxyacetone phosphate + NADPH + H(+) => sn-glycerol 3-phosphate + NADP(+) [RHEA:11096]
  Location: Cytoplasm
  Function: Catalyzes the reduction of the glycolytic intermediate dihydroxyacetone phosphate (DHAP) to sn-glycerol 3-phosphate (G3P), the key precursor for phospholipid synthesis.
  Evidence for the pathway: by sequence model
Member: Glycerol-3-phosphate dehydrogenase [NAD(P)+] 2, gene gpsA2 (BQ2027_MB3006C), UniProt P59961, EC 1.1.1.94
  dihydroxyacetone phosphate + NADH + H(+) => sn-glycerol 3-phosphate + NAD(+) [RHEA:11092]
  dihydroxyacetone phosphate + NADPH + H(+) => sn-glycerol 3-phosphate + NADP(+) [RHEA:11096]
  Location: Cytoplasm
  Function: Catalyzes the reduction of the glycolytic intermediate dihydroxyacetone phosphate (DHAP) to sn-glycerol 3-phosphate (G3P), the key precursor for phospholipid synthesis.
  Evidence for the pathway: by sequence model
